A biochemical reaction

## Equation
S-Adenosyl-L-methionine + Serotonin <=> S-Adenosyl-L-homocysteine + N-Methylserotonin

## Compounds
  S-Adenosyl-L-methionine (C00019, C15H22N6O5S)
  S-Adenosyl-L-homocysteine (C00021, C14H20N6O5S)
  Serotonin (C00780, C10H12N2O)
  N-Methylserotonin (C06212, C11H14N2O)

## Substrate-product pairs
  S-Adenosyl-L-methionine / S-Adenosyl-L-homocysteine (RC00003)
  Serotonin / N-Methylserotonin (RC00060)

## Pathways
  Tryptophan metabolism (map00380)

The reaction described above: S-adenosyl-L-methionine:amine N-methyltransferase
KEGG reaction R02910

## Enzymes
  amine N-methyltransferase (EC 2.1.1.49)

## Orthologs
  methyltransferase (INMT, TEMT, K00562): human INMT

## Comment
  subsequently R08537
